Yilmaz2016 - Genome scale metabolic model - Caenorhabditis elegans (iCEL1273) (BioModels MODEL1604210000): Tyrosine metabolism (indirect)
Organism: Caenorhabditis elegans
1 reaction and 1 gene.

1. NADP+:L-tyrosine oxidoreductase (iodinating)
   L-Tyrosine + 2 Nicotinamide adenine dinucleotide phosphate + 2 Iodide <-> 3,5-Diiodo-L-tyrosine + 2 Nicotinamide adenine dinucleotide phosphate - reduced  (cytosol)
   Genes: sup-18